buc (ZFIN:ZDB-GENE-070117-694)
GO-CAM causal activity model. Organism: Danio rerio.

Annotated activities:
- buc acts causally upstream of or within morphogenesis of follicular epithelium [PMID 18582455]
- buc acts causally upstream of or within oocyte anterior/posterior axis specification [PMID 18582455]
- buc acts causally upstream of or within germ plasm assembly [PMID 19249209]
- buc acts causally upstream of or within oocyte animal/vegetal axis specification [PMID 24496621]
- buc has protein binding; input rbpms2b [PMID 24496621]